oseltamivir carboxylate
Homo sapiens, Comparative Toxicogenomics Database, MeSH C535162

Interactions in context:
- 7,8-dihydromethysticin inhibits the reaction [[CES1 protein results in increased metabolism of Oseltamivir] which results in increased abundance of oseltamivir carboxylate] (PMID 35278473)
- [CES1 protein results in increased metabolism of Oseltamivir] which results in increased abundance of oseltamivir carboxylate (PMID 35278473)
- desmethoxyyangonin inhibits the reaction [[CES1 protein results in increased metabolism of Oseltamivir] which results in increased abundance of oseltamivir carboxylate] (PMID 35278473)
- dihydrokavain inhibits the reaction [[CES1 protein results in increased metabolism of Oseltamivir] which results in increased abundance of oseltamivir carboxylate] (PMID 35278473)
- kavain inhibits the reaction [[CES1 protein results in increased metabolism of Oseltamivir] which results in increased abundance of oseltamivir carboxylate] (PMID 35278473)
- methysticin inhibits the reaction [[CES1 protein results in increased metabolism of Oseltamivir] which results in increased abundance of oseltamivir carboxylate] (PMID 35278473)
- yangonin inhibits the reaction [[CES1 protein results in increased metabolism of Oseltamivir] which results in increased abundance of oseltamivir carboxylate] (PMID 35278473)

Effects on cell and tissue processes:
- [benzylsulfonylargininyl-proline-(4-amidinobenzyl)amide co-treated with oseltamivir carboxylate] results in decreased viral life cycle, in Bronchi, Epithelial Cells (PMID 23072892)
